Glycerol degradation via glycerol kinase pathway in Stenotrophomonas maltophilia (strain R551-3)

Class: Polyol metabolism

Sub-pathway: sn-glycerol 3-phosphate from glycerol
Step 1 of 1: Glycerol kinase, gene glpK (Smal_3525), UniProt B4SJT3, EC 2.7.1.30
  glycerol + ATP = sn-glycerol 3-phosphate + ADP + H(+) [RHEA:21644]
  Regulation: Inhibited by fructose 1,6-bisphosphate (FBP).
  Function: Key enzyme in the regulation of glycerol uptake and metabolism. Catalyzes the phosphorylation of glycerol to yield sn-glycerol 3-phosphate.
  Evidence for the pathway: by sequence model
